inositol phosphorylceramide mannosyltransferase regulatory subunit
KEGG ortholog K22722
Symbol: CSG2

## Genes in model organisms
  Saccharomyces cerevisiae (budding yeast): CSG2
